Hydroxyaromatic decarboxylase family (SEED subsystem)

Functional roles, each with the reactions it catalyses.

Hydroxyaromatic non-oxidative decarboxylase protein B (EC 4.1.1.-)
  H+ + 3-Octaprenyl-4-hydroxybenzoate => CO2 + 2-Octaprenylphenol (rxn03393)

Class: Metabolism of Aromatic Compounds > Anaerobic degradation of aromatic compounds